Reaction: Aldehydes (MNXM491164) + H2O2 (MNXM732620) = Primary-Alcohols (MNXM680779) + O2 (MNXM735438)
Not balanced or not checked.

The same reaction in each source database:
- ModelSEED: O2 + Primary-Alcohols = H2O2 + Aldehydes

Names: alcohol oxidase; ALCOHOL-OXIDASE-RXN.c; alcohol:oxygen oxidoreductase; ethanol oxidase
EC numbers: 1.1.3.13 (alcohol oxidase)
Source identifiers: ModelSEED rxn19098
MetaNetX MNXR175276
